TNFSF10
Organism: Homo sapiens
Protein name: Tumor necrosis factor ligand superfamily member 10

Receptors in cell-cell communication lists:
1. TNFRSF10A (Tumor necrosis factor receptor superfamily member 10A): listed by Baccin 2019 (via LIANA), CellCall (via LIANA), CellChatDB (via LIANA), CellChatDB v2, CellPhoneDB (via LIANA), CellPhoneDB v5, CellTalkDB, Cellinker (via LIANA), ConnectomeDB2025, Guide to Pharmacology (via LIANA), HPMR (via LIANA), ICELLNET (via LIANA), ICELLNET v2, Kirouac 2010 (via LIANA), LIANA consensus, LRdb, NicheNet v1, NicheNet v2, OmniPath ligrecextra, Pavlicev 2017, Qiao 2014, Ramilowski 2015, connectomeDB2020, iTALK; TRAIL signalling; secreted signaling; KEGG: hsa04060; Signaling by Tumor necrosis factor; ligand-receptor; Cytokine: TNF; plasma membrane; secreted ligand; literature supported; stimulation; PMID 11239407, 15766588, 10549288, 9082980, 9325248, 10894161, 20103630, 10894160, 9311998, 9613612, 19427028, 16189514, 15538968, 26457518, 9430226, 9242610, 12628743, 9314565, 14585074
2. TNFRSF10B (Tumor necrosis factor receptor superfamily member 10B): listed by CellCall (via LIANA), CellPhoneDB (via LIANA), CellPhoneDB v5, CellTalkDB, Cellinker (via LIANA), ConnectomeDB2025, Guide to Pharmacology (via LIANA), HPMR (via LIANA), ICELLNET (via LIANA), ICELLNET v2, LIANA consensus, LRdb, NicheNet v1, NicheNet v2, OmniPath ligrecextra, Pavlicev 2017, Qiao 2014, Ramilowski 2015, Raredon 2019, connectomeDB2020, iTALK; Signaling by Tumor necrosis factor; ligand-receptor; Cytokine: TNF; plasma membrane; secreted ligand; literature supported; stimulation; TNF; PMID 11239407, 10549288, 15766588, 9311998, 9325248, 21525171, 11094155, 21459798, 16189514, 22585859, 25043603, 9430226, 9242610, 12628743, 10893238, 21822306, 19427028, 10542098, 20103630, 20097879, 10894161, 22266862, 10894160, 14585074, 9613612, 15538968, 9082980, 15688023, 9314565, 23678861, 16227629, 15110168
3. TNFRSF10C (Tumor necrosis factor receptor superfamily member 10C): listed by CellPhoneDB (via LIANA), CellPhoneDB v5, CellTalkDB, Cellinker (via LIANA), ConnectomeDB2025, HPMR (via LIANA), ICELLNET (via LIANA), ICELLNET v2, LIANA consensus, LRdb, NicheNet v1, NicheNet v2, OmniPath ligrecextra, Pavlicev 2017, Qiao 2014, Ramilowski 2015, connectomeDB2020, iTALK; Signaling by Tumor necrosis factor; ligand-receptor; Cytokine: TNF; plasma membrane; secreted ligand; literature supported; stimulation; PMID 11239407, 9314565, 9325248, 9613612, 20103630, 9082980
4. TNFRSF10D (Tumor necrosis factor receptor superfamily member 10D): listed by CellPhoneDB (via LIANA), CellPhoneDB v5, CellTalkDB, Cellinker (via LIANA), ConnectomeDB2025, HPMR (via LIANA), ICELLNET (via LIANA), ICELLNET v2, LIANA consensus, LRdb, NicheNet v1, NicheNet v2, OmniPath ligrecextra, Pavlicev 2017, Qiao 2014, Ramilowski 2015, connectomeDB2020, iTALK; Signaling by Tumor necrosis factor; ligand-receptor; Cytokine: TNF; plasma membrane; secreted ligand; literature supported; stimulation; PMID 11239407, 9242610, 9430226, 20103630, 9382840
5. TNFRSF11B (Tumor necrosis factor receptor superfamily member 11B): listed by Baccin 2019 (via LIANA), CellPhoneDB v5, CellTalkDB, Cellinker (via LIANA), EMBRACE (via LIANA), ICELLNET (via LIANA), ICELLNET v2, LIANA consensus, LRdb, NicheNet v1, NicheNet v2, OmniPath ligrecextra, Pavlicev 2017, Ramilowski 2015, connectomeDB2020, iTALK; Signaling by Tumor necrosis factor; ligand-receptor; Cytokine: TNF; plasma membrane; secreted ligand; literature supported; stimulation; PMID 11239407, 9520411, 12221720
6. RIPK1 (Receptor-interacting serine/threonine-protein kinase 1): listed by CellPhoneDB (via LIANA), CellTalkDB, LIANA consensus; PMID 32103204
7. CCR6 (C-C chemokine receptor type 6): listed by Cellinker (via LIANA), LIANA consensus
8. PIK3CB (Phosphatidylinositol 4,5-bisphosphate 3-kinase catalytic subunit beta isoform): listed by NicheNet v1; predicted
9. TRAF2 (TNF receptor-associated factor 2): listed by NicheNet v1; predicted